Glycopyrrolate Drug Metabolism Pathway (SMP0145344)

Organism: Homo sapiens
Category: Metabolite Pathway / Metabolic

Compounds and other labels in the diagram
Glycopyrrolate